Caption: The schematic diagram of therapeutic mechanism of Nar against Hcy induced endothelial dysfunction. Obviously, Nar can elevate AMPKα/Sirt1 signaling pathway consequently rescue the Ca2+ disrupted mitochondrial function and reduce the ROS production. Furthermore, activated AMPKα/Sirt1 signaling pathway will upregulate the activity of downstream protein of eNOS subsequently increase the production of NO, ultimately ameliorate the ED.
Paper: Naringenin ameliorates homocysteine induced endothelial damage via the AMPKα/Sirt1 pathway. Hui Li, et al. J Adv Res. 2021 Dec;34:137-147. PMC8655233, F6
Pathway figure: Naringenin ameliorates homocysteine induced endothelial damage via the AMPKA/Sirt1 pathway
